Laptm5 (MGI:MGI:108046)
GO-CAM causal activity model. Organism: Mus musculus.

Annotated activities:
- Laptm5 acts causally upstream of or within cellular response to leukemia inhibitory factor [expression pattern: PMID 20439489]